Pyruvate Carboxylase Deficiency (SMP0000350, PW000058)

Organism: Homo sapiens
Category: Metabolite Pathway / Disease

Description
Pyruvate carboxylase deficiency is caused by mutation in the pyruvate carboxylase gene. Serine—pyruvate aminotransferase catalyzes the reaction of serine and pyruvate to produce 3-hydroxypyruvate and L-alanine, as well as the reaction from L-alanine and glyodxylate to pyruvate and glycine. A defect in this results in accumulation of ammonia, glucose and pyruvate in blood; proline, lysine, citrulline, and alanine in plasma; and 2-oxoglutaric acid, fumaric acid, ketone bodies and succinate in urine. Symptoms include ataxia, lactic acidosis, mental retardation, metabolic acidosis, siezures, and dyspnea.

Proteins
Mitochondrial pyruvate carrier 1 (MPC1, Q9Y5U8); Serine--pyruvate aminotransferase (AGXT, P21549); Alanine--tRNA ligase, mitochondrial (AARS2, Q5JTZ9); Pyruvate carboxylase, mitochondrial (PC, P11498); Alanine aminotransferase 1 (GPT, P24298)

Metabolites
Adenosine diphosphate; Adenosine monophosphate; Adenosine triphosphate; Glycine; Glyoxylic acid; Hydrogen carbonate; L-Alanine; L-Glutamic acid; Oxalacetic acid; Oxoglutaric acid; Phosphate; Pyrophosphate; Pyruvic acid

Reactions and transport
1. Oxoglutaric acid + L-Alanine <=> Pyruvic acid + L-Glutamic acid; catalyst: Alanine aminotransferase 1 (GPT); EC 2.6.1.2; in Cytosol
2. Transport: Pyruvic acid [Cytosol] => Pyruvic acid [Mitochondrial Matrix]; transporter: Mitochondrial pyruvate carrier 1 (MPC1)
3. Pyruvic acid + Adenosine triphosphate + Hydrogen carbonate => Oxalacetic acid + Phosphate + Adenosine diphosphate; catalyst: Pyruvate carboxylase, mitochondrial (PC); EC 6.4.1.1; in Mitochondrial Matrix
4. Adenosine triphosphate + L-Alanine + tRNA(Ala) => Adenosine monophosphate + Pyrophosphate + L-Alanyl-tRNA(Ala); catalyst: Alanine--tRNA ligase, mitochondrial (AARS2); EC 6.1.1.7; in Mitochondrial Matrix
5. Glyoxylic acid + L-Alanine <=> Glycine + Pyruvic acid; catalyst: Serine--pyruvate aminotransferase (AGXT); in Mitochondrial Matrix

Linked pathways
Citric Acid Cycle (SMP0000057) via Oxalacetic acid; Selenoamino Acid Metabolism (SMP0000029) via L-Alanine

References
PMID 6434849, PMID 10323732, PMID 9585612, PMID 19306334, PMID 20301764, PMID 961915, PMID 888947, PMID 1249058, PMID 1249059, PMID 7654687, PMID 14702039